choline alfoscerate (Homo sapiens): relations recorded in HumanCyc
These relations were computed from reaction records, so a cited paper may support only one of the underlying steps.

choline alfoscerate is produced from 1-O-acyl-sn-glycero-3-phosphocholine(1+) [PMID 8083230, 15944408, 19019078, 19501189, 20705608].